Relations of Homo sapiens CT45A5 in Comparative Toxicogenomics Database, through Pathway Commons

CT45A5 is affected by aldehyde [PMID 25014914]; all-trans-retinoic acid [PMID 33167477]; bisphenol A [PMID 31601247]; bortezomib [PMID 20977926]; butanal [PMID 26079696]; cadmium atom [PMID 24376830]; dioxygen [PMID 24236059]; fulvestrant [PMID 31601247]; methylmercury chloride [PMID 28001369]; pentanal [PMID 26079696]; propanal [PMID 26079696]; temozolomide [PMID 31758290]; valproic acid [PMID 29154799].